EC 3.1.3.56: inositol-polyphosphate 5-phosphatase (BRENDA) (part 3 of 3)

Khodakovskaya, M.; Sword, C.; Wu, Q.; Perera, I.Y.; Boss, W.F.; Brown, C.S.; Winter Sederoff, H. Increasing inositol (1,4,5)-trisphosphate metabolism affects drought tolerance, carbohydrate metabolism and phosphate-sensitive biomass increases in tomato (2010), Plant Biotechnol. J., 8, 170-183.
Organisms: Homo sapiens
Cloning: His-tagged version expressed in Solanum lycopersicum cv. Micro-Tom
Names used: type I inositol polyphosphate 5-phosphatase

Wang, Y.; Chu, Y.J.; Xue, H.W. Inositol polyphosphate 5-phosphatase-controlled Ins(1,4,5)P3/Ca2+ is crucial for maintaining pollen dormancy and regulating early germination of pollen (2012), Development, 139, 2221-2233.
Organisms: Arabidopsis thaliana
Protein: ecotype Columbia
Natural substrates and products: 1D-myo-inositol 1,4,5-trisphosphate + H2O -> myo-inositol 1,4-bisphosphate + phosphate
Function: malfunction (the increase in the levels of 1D-myo-inositol 1,4,5-trisphosphate/Ca2+ caused by deficiency of inositol polyphosphate 5-phosphatases is sufficient to break pollen dormancy and to trigger early germination); physiological function (the enzyme is crucial for maintaining pollen dormancy)
Expression: up-regulated (isoform 5PT12 is preferentially expressed in leaf and mature pollen grains at floral stages 12-14)
Source tissue: leaf; pollen
Names used: 5PT; 5PT12 (isoform); 5PT13 (isoform); inositol polyphosphate 5-phosphatase

Braun, W.; Schein, C. Membrane interaction and functional plasticity of inositol polyphosphate 5-phosphatases (2014), Structure, 22, 664-666.
Organisms: Homo sapiens
Metals and ions: Mg2+ (necessary for activity)
Function: physiological function (mutations of the isoform SHIP2 result in defects in insulin signaling and obesity)
Names used: I5P; inositol polyphosphate 5-phosphatase; SHIP2

Tresaugues, L.; Silvander, C.; Flodin, S.; Welin, M.; Nyman, T.; Graeslund, S.; Hammarstroem, M.; Berglund, H.; Nordlund, P. Structural basis for phosphoinositide substrate recognition, catalysis, and membrane interactions in human inositol polyphosphate 5-phosphatases (2014), Structure, 22, 744-755.
Organisms: Homo sapiens
Protein: INPPL1 (O15357) (isoform SHIP2)
Natural substrates and products: 1D-myo-inositol 1,3,4,5-tetrakisphosphate + H2O -> 1D-myo-inositol 1,3,4-trisphosphate + phosphate; 1D-myo-inositol 3,4,5-trisphosphate + H2O -> 1D-myo-inositol 3,4-bisphosphate + phosphate; 1D-myo-inositol 3,5-bisphosphate + H2O -> 1D-myo-inositol 3-phosphate + phosphate
Substrates and products: isofom SHIP2 is unable to dephosphorylate 1-phosphatidyl-1D-myo-inositol 4,5-bisphosphate
Metals and ions: Mg2+ (contains Mg2+)
Function: physiological function (SHIP2 plays a role in negative regulation of insulin signaling and as a potential drug target for obesity and type 2 diabetes)
Crystal structure: sitting drop vapor diffusion method
Names used: inositol polyphosphate 5-phosphatase; SHIP2

Wiessner, M.; Roos, A.; Munn, C.J.; Viswanathan, R.; Whyte, T.; Cox, D.; Schoser, B.; Sewry, C.; Roper, H.; Phadke, R.; Marini Bettolo, C.; Barresi, R.; Charlton, R.; Boennemann, C.G.; Abath Neto, O.; Reed, U.C.; Zanoteli, E.; Araujo Martins Moreno, C.; Ertl-Wagner, B.; Stucka, R.; De Goede, C.; Borges de Silva, T. Mutations in INPP5K, encoding a phosphoinositide 5-phosphatase, cause congenital muscular dystrophy with cataracts and mild cognitive impairment (2017), Am. J. Hum. Genet., 100, 523-536 .
Organisms: Danio rerio, Homo sapiens
Protein: A0A2R8QKI3 [Danio rerio]; INPP5K (Q9BT40) [Homo sapiens]
Function: physiological function (downregulation of INPP5K disrupts muscle fiber morphology and results in abnormal eye development) [Danio rerio]
Source tissue: skeletal muscle [Danio rerio]
Application: medicine (in individuals exhibiting congenital muscular dystrophy, early-onset cataracts, and mild intellectual disability but normal cranial magnetic resonance imaging, bi-allelic mutations in isoform INPP5K are found. Mutations impair phosphatase activity toward phosphatidylinositol (4,5)-bisphosphate or alter the subcellular localization of INPP5K) [Homo sapiens]
Names used: inositol polyphosphate-5-phosphatase Kb [Danio rerio]; INPP5K [Homo sapiens, Danio rerio]

Seow, W.J.; Pan, W.C.; Kile, M.L.; Tong, L.; Baccarelli, A.A.; Quamruzzaman, Q.; Rahman, M.; Mostofa, G.; Rakibuz-Zaman, M.; Kibriya, M.; Ahsan, H.; Lin, X.; Christiani, D.C. A distinct and replicable variant of the squamous cell carcinoma gene inositol polyphosphate-5-phosphatase modifies the susceptibility of arsenic-associated skin lesions in Bangladesh (2015), Cancer, 121, 2222-2229 .
Organisms: Homo sapiens
Protein: INPP5A (Q14642)
Application: medicine (genetic variation in INPP5A appears to have a role in susceptibility to arsenic toxicity. A single nucleotide polymorphism in the INPP5A gene (rs1133400) shows a significant gene-environment interaction with water arsenic on skin lesion risk)
Names used: INPP5A

Ooms, L.M.; Binge, L.C.; Davies, E.M.; Rahman, P.; Conway, J.R.; Gurung, R.; Ferguson, D.T.; Papa, A.; Fedele, C.G.; Vieusseux, J.L.; Chai, R.C.; Koentgen, F.; Price, J.T.; Tiganis, T.; Timpson, P.; McLean, C.A.; Mitchell, C.A. The inositol polyphosphate 5-phosphatase PIPP regulates AKT1-dependent breast cancer growth and metastasis (2015), Cancer Cell, 28, 155-169 .
Organisms: Homo sapiens
Protein: INPP5J (Q15735)
Application: medicine (depletion of the inositol polyphosphate 5-phosphatase PIPP (INPP5J) increases breast cancer cell transformation, but reduces cell migration and invasion. PIPP ablation accelerates oncogene-driven breast cancer tumor growth in vivo, but reduces metastasis by regulating AKT1-dependent tumor cell migration. PIPP mRNA expression is reduced in human ER-negative breast cancers associated with reduced long-term outcome)
Names used: INPP5J; PIPP

Wang, H.; Gu, C.; Rolfes, R.J.; Jessen, H.J.; Shears, S.B. Structural and biochemical characterization of Siw14 a protein-tyrosine phosphatase fold that metabolizes inositol pyrophosphates (2018), J. Biol. Chem., 293, 6905-6914 .
Organisms: Saccharomyces cerevisiae, Saccharomyces cerevisiae ATCC 204508
Substrates and products: 1,5-bisdiphosphoinositol 2,3,4,6-tetrakisphosphate + H2O -> 1-diphosphoinositol 2,3,4,6-tetrakisphosphate + phosphate (moderate activity) [Saccharomyces cerevisiae, Saccharomyces cerevisiae ATCC 204508]; 1-diphosphoinositol 2,3,4,5,6-pentakisphosphate + H2O -> ? (low activity) [Saccharomyces cerevisiae, Saccharomyces cerevisiae ATCC 204508]; 4-diphosphoinositol 1,2,3,5,6-pentakisphosphate + H2O -> ? (low activity) [Saccharomyces cerevisiae, Saccharomyces cerevisiae ATCC 204508]; 5-diphosphoinositol 1,2,3,4,6-pentakisphosphate + H2O -> myo-inositol hexakisphosphate + phosphate (best substrate) [Saccharomyces cerevisiae, Saccharomyces cerevisiae ATCC 204508]; 5-diphosphoinositol 1,3,4,6-tetrakisphosphate + H2O -> inositol-1,3,4,5,6-pentakisphosphate + phosphate (moderate to low activity) [Saccharomyces cerevisiae]; 6-diphosphoinositol 1,2,3,4,5-pentakisphosphate + H2O -> ? (low activity) [Saccharomyces cerevisiae]; the enzyme shows high activity and exquisite specificity for the 5-diphosphate group of inositol diphosphates (5-PP-InsP), substrate-binding pocket structure analysis, overview. No activity with inositol hexakisphosphate, poor activity with 2-diphosphoinositol 1,3,4,5,6-pentakisphosphate and 3-diphosphoinositol 1,2,4,5,6-pentakisphosphate. Enzyme Siw14 also acts as protein tyrosine phosphatase, EC 3.1.3.48 [Saccharomyces cerevisiae, Saccharomyces cerevisiae ATCC 204508]
KM: 0.007 mM for 5-diphosphoinositol 1,2,3,4,6-pentakisphosphate (pH 7.2, 30°C, Siw14 mutant N215A) [Saccharomyces cerevisiae]; 0.0101 mM for 1,5-bisdiphosphoinositol 2,3,4,6-tetrakisphosphate (pH 7.2, 30°C, wild-type enzyme Siw14) [Saccharomyces cerevisiae]; 0.0102 mM for 5-diphosphoinositol 1,2,3,4,6-pentakisphosphate (pH 7.2, 30°C, Siw14 mutant N183A) [Saccharomyces cerevisiae]; 0.0104 mM for 5-diphosphoinositol 1,2,3,4,6-pentakisphosphate (pH 7.2, 30°C, wild-type enzyme Siw14) [Saccharomyces cerevisiae]; 0.0116 mM for 5-diphosphoinositol 1,2,3,4,6-pentakisphosphate (pH 7.2, 30°C, recombinant truncated enzyme Siw14(116-281)) [Saccharomyces cerevisiae]; 0.0122 mM for 5-diphosphoinositol 1,2,3,4,6-pentakisphosphate (pH 7.2, 30°C, Siw14 mutant E185A) [Saccharomyces cerevisiae]; 0.0145 mM for 5-diphosphoinositol 1,2,3,4,6-pentakisphosphate (pH 7.2, 30°C, Siw14 mutant R216A) [Saccharomyces cerevisiae]; 0.017 mM for 5-diphosphoinositol 1,2,3,4,6-pentakisphosphate (pH 7.2, 30°C, Siw14 mutant H219A) [Saccharomyces cerevisiae]; 0.0286 mM for 5-diphosphoinositol 1,2,3,4,6-pentakisphosphate (pH 7.2, 30°C, Siw14 mutant K218A) [Saccharomyces cerevisiae]; 0.0326 mM for 5-diphosphoinositol 1,2,3,4,6-pentakisphosphate (pH 7.2, 30°C, Siw14 mutant K250A) [Saccharomyces cerevisiae]; 0.0471 mM for 5-diphosphoinositol 1,2,3,4,6-pentakisphosphate (pH 7.2, 30°C, Siw14 mutant K184A) [Saccharomyces cerevisiae]; 0.0481 mM for 5-diphosphoinositol 1,2,3,4,6-pentakisphosphate (pH 7.2, 30°C, Siw14 mutant R252A) [Saccharomyces cerevisiae]; 0.0568 mM for 5-diphosphoinositol 1,3,4,6-tetrakisphosphate (pH 7.2, 30°C, recombinant wild-type enzyme Siw14) [Saccharomyces cerevisiae]
kcat: 0.21 s-1 for 5-diphosphoinositol 1,2,3,4,6-pentakisphosphate (pH 7.2, 30°C, Siw14 mutant K250A) [Saccharomyces cerevisiae]; 0.29 s-1 for 5-diphosphoinositol 1,2,3,4,6-pentakisphosphate (pH 7.2, 30°C, Siw14 mutant N215A) [Saccharomyces cerevisiae]; 0.35 s-1 for 5-diphosphoinositol 1,2,3,4,6-pentakisphosphate (pH 7.2, 30°C, Siw14 mutant R252A) [Saccharomyces cerevisiae]; 0.38 s-1 for 5-diphosphoinositol 1,2,3,4,6-pentakisphosphate (pH 7.2, 30°C, Siw14 mutant H219A) [Saccharomyces cerevisiae]; 0.46 s-1 for 5-diphosphoinositol 1,2,3,4,6-pentakisphosphate (pH 7.2, 30°C, Siw14 mutant K184A) [Saccharomyces cerevisiae]; 0.48 s-1 for 5-diphosphoinositol 1,2,3,4,6-pentakisphosphate (pH 7.2, 30°C, Siw14 mutant K218A) [Saccharomyces cerevisiae]; 0.57 s-1 for 5-diphosphoinositol 1,2,3,4,6-pentakisphosphate (pH 7.2, 30°C, Siw14 mutant N183A) [Saccharomyces cerevisiae]; 0.63 s-1 for 1,5-bisdiphosphoinositol 2,3,4,6-tetrakisphosphate (pH 7.2, 30°C, wild-type enzyme Siw14) [Saccharomyces cerevisiae]; 0.77 s-1 for 5-diphosphoinositol 1,3,4,6-tetrakisphosphate (pH 7.2, 30°C, recombinant wild-type enzyme Siw14) [Saccharomyces cerevisiae]; 0.8 s-1 for 5-diphosphoinositol 1,2,3,4,6-pentakisphosphate (pH 7.2, 30°C, Siw14 mutant E185A) [Saccharomyces cerevisiae]; 1.26 s-1 for 5-diphosphoinositol 1,2,3,4,6-pentakisphosphate (pH 7.2, 30°C, Siw14 mutant R216A) [Saccharomyces cerevisiae]; 1.31 s-1 for 5-diphosphoinositol 1,2,3,4,6-pentakisphosphate (pH 7.2, 30°C, wild-type enzyme Siw14) [Saccharomyces cerevisiae]; 1.32 s-1 for 5-diphosphoinositol 1,2,3,4,6-pentakisphosphate (pH 7.2, 30°C, recombinant truncated enzyme Siw14(116-281)) [Saccharomyces cerevisiae]
kcat/KM: 6.44 mM-1 s-1 for 5-diphosphoinositol 1,2,3,4,6-pentakisphosphate (pH 7.2, 30°C, Siw14 mutant K250A) [Saccharomyces cerevisiae]; 7.28 mM-1 s-1 for 5-diphosphoinositol 1,2,3,4,6-pentakisphosphate (pH 7.2, 30°C, Siw14 mutant R252A) [Saccharomyces cerevisiae]; 9.77 mM-1 s-1 for 5-diphosphoinositol 1,2,3,4,6-pentakisphosphate (pH 7.2, 30°C, Siw14 mutant K184A) [Saccharomyces cerevisiae]; 13.56 mM-1 s-1 for 5-diphosphoinositol 1,3,4,6-tetrakisphosphate (pH 7.2, 30°C, recombinant wild-type enzyme Siw14) [Saccharomyces cerevisiae]; 16.78 mM-1 s-1 for 5-diphosphoinositol 1,2,3,4,6-pentakisphosphate (pH 7.2, 30°C, Siw14 mutant K218A) [Saccharomyces cerevisiae]; 22.36 mM-1 s-1 for 5-diphosphoinositol 1,2,3,4,6-pentakisphosphate (pH 7.2, 30°C, Siw14 mutant H219A) [Saccharomyces cerevisiae]; 41.43 mM-1 s-1 for 5-diphosphoinositol 1,2,3,4,6-pentakisphosphate (pH 7.2, 30°C, Siw14 mutant N215A) [Saccharomyces cerevisiae]; 55.88 mM-1 s-1 for 5-diphosphoinositol 1,2,3,4,6-pentakisphosphate (pH 7.2, 30°C, Siw14 mutant N183A) [Saccharomyces cerevisiae]; 62.38 mM-1 s-1 for 1,5-bisdiphosphoinositol 2,3,4,6-tetrakisphosphate (pH 7.2, 30°C, wild-type enzyme Siw14) [Saccharomyces cerevisiae]; 65.57 mM-1 s-1 for 5-diphosphoinositol 1,2,3,4,6-pentakisphosphate (pH 7.2, 30°C, Siw14 mutant E185A) [Saccharomyces cerevisiae]; 86.9 mM-1 s-1 for 5-diphosphoinositol 1,2,3,4,6-pentakisphosphate (pH 7.2, 30°C, Siw14 mutant R216A) [Saccharomyces cerevisiae]; 113.79 mM-1 s-1 for 5-diphosphoinositol 1,2,3,4,6-pentakisphosphate (pH 7.2, 30°C, recombinant truncated enzyme Siw14(116-281)) [Saccharomyces cerevisiae]; 125.96 mM-1 s-1 for 5-diphosphoinositol 1,2,3,4,6-pentakisphosphate (pH 7.2, 30°C, wild-type enzyme Siw14) [Saccharomyces cerevisiae]
Function: evolution (enzyme Siw14 is a member of the protein tyrosine-phosphatase (PTP) superfamily. Siw14 has a cysteine-based, class I CX5R(S/T) motif that defines the family of protein-tyrosine phosphatases (PTPs). Bioinformatic studies lead to Siw14 being classified as belonging within a specialist subgroup of PTPs, the dual specific protein-tyrosine phosphatases (DUSPs). The DUSPs themselves include a distinct class of proteins that appears not to have substantial activity against phosphoproteins. These are usually described as nonprotein-specific or atypical phosphatases. The inclusion of Siw14 in this category is supported by biochemical analysis, the enzyme's catalytic activity against 5-diphosphoinositol 1,2,3,4,6-pentakisphosphate (5-InsP7) is several orders of magnitude greater than that against 4-nitrophenyl phosphate, a generic protein phosphatase substrate. Other members of this atypical DUSP subgroup preferentially hydrolyze either phosphorylated carbohydrates, inositol lipids, or triphosphate groups in mRNA. Thus, this DUSP subfamily exhibits catalytic site diversity that is not observed for classical PTPs) [Saccharomyces cerevisiae]; metabolism (inositol pyrophosphate metabolism in Saccharomyces cerevisiae involving enzyme Siw14, overview) [Saccharomyces cerevisiae]; active site architecture and substrate binding pocket structure, overview. The core catalytic domain of Siw14 is formed by residues 116-281. The three structural elements that demarcate a 9.2-A-deep substrate-binding pocket each have spatial equivalents in PTPs, but these are specialized for Siw14 to bind and hydrolyze the intensely negatively charged diphosphoinositol phosphates. A loop between the alpha5 and alpha6 helices, corresponding to the Q-loop in PTPs, contains a lysine and an arginine that extend into the catalytic pocket due to displacement of the alpha5 helix orientation through intramolecular crowding caused by three bulky, hydrophobic residues. The general-acid loop in PTPs is replaced in Siw14 with a flexible loop that does not use an aspartate or glutamate as a general acid [Saccharomyces cerevisiae]
Variants: C214S (site-directed mutagenesis, mutation in the P-loop, the mutant shows altered substrate specificities and activities compared to the wild-type enzyme, overview) [Saccharomyces cerevisiae]; E185A (site-directed mutagenesis, mutation in the Flex-loop, the mutant shows altered substrate specificities and activities compared to the wild-type enzyme, overview) [Saccharomyces cerevisiae]; F246A (site-directed mutagenesis, mutation in the bulky and hydrophobic loop, inactive mutant) [Saccharomyces cerevisiae]; H219A (site-directed mutagenesis, mutation in the P-loop/alpha-helix4, the mutant shows altered substrate specificities and activities compared to the wild-type enzyme, overview) [Saccharomyces cerevisiae]; K184A (site-directed mutagenesis, mutation in the Flex-loop, the mutant shows altered substrate specificities and activities compared to the wild-type enzyme, overview) [Saccharomyces cerevisiae]; K218A (site-directed mutagenesis, mutation in the P-loop, the mutant shows altered substrate specificities and activities compared to the wild-type enzyme, overview) [Saccharomyces cerevisiae]; K250A (site-directed mutagenesis, mutation in the alpha4-alpha5-loop, the mutant shows altered substrate specificities and activities compared to the wild-type enzyme, overview) [Saccharomyces cerevisiae]; N183A (site-directed mutagenesis, mutation in the Flex-loop, the mutant shows altered substrate specificities and activities compared to the wild-type enzyme, overview) [Saccharomyces cerevisiae]; N215A (site-directed mutagenesis, mutation in the P-loop, the mutant shows altered substrate specificities and activities compared to the wild-type enzyme, overview) [Saccharomyces cerevisiae]; R216A (site-directed mutagenesis, mutation in the P-loop, the mutant shows altered substrate specificities and activities compared to the wild-type enzyme, overview) [Saccharomyces cerevisiae]; R220A (site-directed mutagenesis, mutation in the P-loop/alpha4-helix, the mutant shows altered substrate specificities and activities compared to the wild-type enzyme, overview) [Saccharomyces cerevisiae]; R252A (site-directed mutagenesis, mutation in the alpha4-alpha5-loop, the mutant shows altered substrate specificities and activities compared to the wild-type enzyme, overview) [Saccharomyces cerevisiae]; W234A (site-directed mutagenesis, mutation in the bulky and hydrophobic loop, the mutant is only active with 5-diphosphoinositol 1,2,3,4,6-pentakisphosphate) [Saccharomyces cerevisiae]; W281A (site-directed mutagenesis, mutation in the bulky and hydrophobic loop, inactive mutant) [Saccharomyces cerevisiae]
pH optimum: 7.2 (assay at) [Saccharomyces cerevisiae]
Temperature optimum: 30 °C (assay at) [Saccharomyces cerevisiae]
Crystal structure: purified recombinant catalytic core of Siw14 (residues 116-281), hanging drop vapor diffusion, mixing of 0.002 ml of 15 mg/ml protein in 150 mM NaCl, and 20 mM Tris-HCl, pH 7.5, with 0.002 ml of well solution containing 0.7 M sodium citrate, and 50 mM 2-mercaptoethanol, 25°C, X-ray diffraction structure determination and analysis at 2.35-2.38 A resolution, model building [Saccharomyces cerevisiae]
Cloning: gene siw14, recombinant expression of His6-MBP-tagged wild-type and mutant enzymes in Escherichia coli [Saccharomyces cerevisiae]
Purification: recombinant His6-MBP-tagged wild-type and mutant enzymes from Escherichia coli by nickel affinity and heparin affinity chromatography, tag cleavage with TEV protease, and gel filtration [Saccharomyces cerevisiae]
Names used: DUSP [Saccharomyces cerevisiae]; cf. EC 3.1.3.48 [Saccharomyces cerevisiae]; protein-tyrosine phosphatase [Saccharomyces cerevisiae]; PTP [Saccharomyces cerevisiae]; Siw14 [Saccharomyces cerevisiae]; specific protein-tyrosine phosphatase [Saccharomyces cerevisiae]; tyrosine-protein phosphatase [Saccharomyces cerevisiae]

Ijuin, T.; Hosooka, T.; Takenawa, T. Phosphatidylinositol 3,4,5-trisphosphate phosphatase SKIP links endoplasmic reticulum stress in skeletal muscle to insulin resistance (2016), Mol. Cell. Biol., 36, 108-118 .
Organisms: Mus musculus
Natural substrates and products: 1-phosphatidyl-1D-myo-inositol 3,4,5-trisphosphate + H2O -> 1-phosphatidyl-1D-myo-inositol 3,4-bisphosphate + phosphate
Function: physiological function (the enzyme links endoplasmic reticulum stress to insulin resistance in skeletal muscle)
Expression: up-regulated (enzyme expression is increased due to endoplasmic reticulum stress and is higher in the skeletal muscle isolated from high-fat-diet-fed mice and db/db mice than in that from wild type mice. Enzyme protein expression is increased by the expression of transcription factors ATF6alpha and XBP1)
Localisation: endoplasmic reticulum
Source tissue: C2C12 cell; skeletal muscle
Names used: PIP3 phosphatase; skeletal muscle kidney-enriched inositol polyphosphate phosphatase; SKIP

Schurmans, S.; Vande Catsyne, C.A.; Desmet, C.; Moes, B. The phosphoinositide 5-phosphatase INPP5K From gene structure to in vivo functions (2021), Adv. Biol. Regul., 79, 100760.
Organisms: Homo sapiens
Function: malfunction (mutations in INPP5K have been detected in patients with a rare form of autosomal recessive congenital muscular dystrophy with cataract, short stature and intellectual disability); physiological function (INPP5K functions extend from control of insulin signaling, endoplasmic reticulum stress response and structural integrity, myoblast differentiation, cytoskeleton organization, cell adhesion and migration, renal osmoregulation, to cancer)
Localisation: cytosol; endoplasmic reticulum (mostly concentrated in the endoplasmic reticulum); nucleus; plasma membrane
Names used: inositol polyphosphate 5-phosphatase K; INPP5K; skeletal muscle and kidney enriched inositol phosphatase; SKIP

Zhang, Z.; Li, Y.; Luo, Z.; Kong, S.; Zhao, Y.; Zhang, C.; Zhang, W.; Yuan, H.; Cheng, L. Expansion and functional divergence of inositol polyphosphate 5-phosphatases in angiosperms (2019), Genes (Basel), 10, 393.
Organisms: Acorus calamus, Amborella trichopoda, Arabidopsis thaliana, Caenorhabditis elegans, Capsella grandiflora, Capsella rubella, Carica papaya, Chlamydomonas reinhardtii, Danio rerio, Eutrema salsugineum, Ginkgo biloba, Glycine max, Homo sapiens, Lotus japonicus, Medicago truncatula, Mus musculus, Oryza sativa, Physcomitrium patens, Populus trichocarpa, Saccharomyces cerevisiae, Xenopus tropicalis, Zea mays
Function: evolution (phylogenetic analyses are performed to delineate the evolutionary history of the polyphosphate 5-phosphatase family in major angiosperm lineages) [Arabidopsis thaliana, Capsella grandiflora, Capsella rubella, Eutrema salsugineum, Carica papaya, Populus trichocarpa, Glycine max, Lotus japonicus, Medicago truncatula, Zea mays, Oryza sativa, Acorus calamus, Amborella trichopoda, Ginkgo biloba, Physcomitrium patens, Chlamydomonas reinhardtii, Homo sapiens, Mus musculus, Xenopus tropicalis, Danio rerio, Caenorhabditis elegans, Saccharomyces cerevisiae]; physiological function (the enzyme has essential functions in growth, development, and stress responses in plants, yeasts, and animals) [Arabidopsis thaliana, Capsella grandiflora, Capsella rubella, Eutrema salsugineum, Carica papaya, Populus trichocarpa, Glycine max, Lotus japonicus, Medicago truncatula, Zea mays, Oryza sativa, Acorus calamus, Amborella trichopoda, Ginkgo biloba, Physcomitrium patens, Chlamydomonas reinhardtii, Homo sapiens, Mus musculus, Xenopus tropicalis, Danio rerio, Caenorhabditis elegans, Saccharomyces cerevisiae]; physiological function (divergent functions of polyphosphate 5-phosphatase genes, allowing the angiosperms to successfully adapt to a great number of ecological niches) [Arabidopsis thaliana, Capsella grandiflora, Capsella rubella, Eutrema salsugineum, Carica papaya, Populus trichocarpa, Glycine max, Lotus japonicus, Medicago truncatula, Zea mays, Oryza sativa, Acorus calamus, Amborella trichopoda, Ginkgo biloba, Physcomitrium patens, Chlamydomonas reinhardtii, Homo sapiens, Mus musculus, Xenopus tropicalis, Danio rerio, Caenorhabditis elegans, Saccharomyces cerevisiae]
Names used: inositol polyphosphate 5-phosphatase [Arabidopsis thaliana, Capsella grandiflora, Capsella rubella, Eutrema salsugineum, Carica papaya, Populus trichocarpa, Glycine max, Lotus japonicus, Medicago truncatula, Zea mays, Oryza sativa, Acorus calamus, Amborella trichopoda, Ginkgo biloba, Physcomitrium patens, Chlamydomonas reinhardtii, Homo sapiens, Mus musculus, Xenopus tropicalis, Danio rerio, Caenorhabditis elegans, Saccharomyces cerevisiae]

Jia, Q.; Kong, D.; Li, Q.; Sun, S.; Song, J.; Zhu, Y.; Liang, K.; Ke, Q.; Lin, W.; Huang, J. The function of inositol phosphatases in plant tolerance to abiotic stress (2019), Int. J. Mol. Sci., 20, 3999.
Organisms: Arabidopsis thaliana
Protein: IP5P12 (O80560), IP5P13 (Q9SYK4), IP5P1 (Q84MA2), IP5P2 (Q9FUR2)
Substrates and products: 1-(3-sn-phosphatidyl)-L-myo-inositol 4,5-bisphosphate + H2O -> phosphatidylinositol 4-phosphate + phosphate; 1D-myo-inositol 1,3,4,5-tetrakisphosphate + H2O -> 1D-myo-inositol 1,3,4-trisphosphate + phosphate; 1D-myo-inositol 1,4,5-trisphosphate + H2O -> 1D-myo-inositol 1,4-bisphosphate + phosphate; D-myo-inositol 1,4,5-trisphosphate + H2O -> myo-inositol 1,4-bisphosphate + phosphate
Function: physiological function (alters abscisic acid and light signaling, stomatal opening, seedling development); physiological function (pollen dormancy and germination); physiological function (cotyledon vein development, alters auxin, abscisic acid, sugar and PHOTOTROPIN1 signaling, root gravitropism, vesicle trafficking); physiological function (alters abscisic acid signaling, seedling development)
Localisation: nucleus
Source tissue: bolting stage; flower; leaf; pollen; root; seedling; seedling (young seedlings, weakly); stem
Names used: At1G05630; At1G34120; At2G43900; At4G18010; At5TPase1; At5TPase12; At5TPase13; At5TPase2